Organism: Escherichia coli K-12 MG1655
EC: 2.8.1.-
General function: tRNA modification
Specific function: Required for the thiolation of cytidine in position 32 of tRNA, to form 2-thiocytidine (s(2)C32).

## Gene Ontology
Function: ATP binding; cytoplasm; tRNA modification

Protein: tRNA 2-thiocytidine biosynthesis protein TtcA (ttcA, b1344, UniProt P76055)